Menaquinone biosynthesis in Shewanella halifaxensis (strain HAW-EB4)

Class: Quinol/quinone metabolism

Member: 2-succinyl-5-enolpyruvyl-6-hydroxy-3-cyclohexene-1-carboxylate synthase, gene menD (Shal_0297), UniProt B0TNX0, EC 2.2.1.9
  isochorismate + 2-oxoglutarate + H(+) = 5-enolpyruvoyl-6-hydroxy-2-succinyl-cyclohex-3-ene-1-carboxylate + CO2 [RHEA:25593]
  Cofactors: Mg(2+), Mn(2+), thiamine diphosphate
  Evidence for the pathway: by sequence model

Sub-pathway: menaquinol from 1,4-dihydroxy-2-naphthoate
Step 2 of 2: Ubiquinone/menaquinone biosynthesis C-methyltransferase UbiE, gene ubiE (Shal_3879), UniProt B0TJ16, EC 2.1.1.163, 2.1.1.201
  a 2-demethylmenaquinol + S-adenosyl-L-methionine = a menaquinol + S-adenosyl-L-homocysteine + H(+) [RHEA:42640]
  a 2-methoxy-6-(all-trans-polyprenyl)benzene-1,4-diol + S-adenosyl-L-methionine = a 5-methoxy-2-methyl-3-(all-trans-polyprenyl)benzene-1,4-diol + S-adenosyl-L-homocysteine + H(+) [RHEA:28286]
  Evidence for the pathway: by sequence model
